OR5K2 (olfactory receptor, family 5, subfamily K, member 2)
Signalling relations curated in SPIKE. Organism: Homo sapiens.

Member of: Olfactory receptors-F5 (family)